1,2-dibromoethane degradation: steps and enzymes across species

Class: Xenobiotic degradation. Curated in 1 organisms.

Members:
- Haloalkane dehalogenase (EC 3.8.1.5), 1 protein: 1-haloalkane + H2O = a halide anion + a primary alcohol + H(+)
